Pathway figure: Rationale for designing an ideal DNA synthesis tracer for cell proliferation imaging
Paper: Evaluation of DNA synthesis with carbon-11-labeled 4′-thiothymidine. Jun Toyohara. World J Radiol. 2016 Sep 28;8(9):799-808. PMC5039675, F1
Automatic matches of the figure's words to Homo sapiens gene names (unchecked): EMP1, OFCC1, TK1, NT5E, TK2

Caption: Rationale for designing an ideal DNA synthesis tracer for cell proliferation imaging. The ideal tracer must block catabolism by thymidine phosphorylase, while retaining anabolism by the salvage pathway. ENT1: Equilibrative nucleoside transporter 1; TDP: Thymidine di-phosphate; TMP: Thymidine monophosphate; TTP: Thymidine tri-phosphate; TK1: Thymidine kinase 1; TK2: Thymidine kinase 2; TP: Thymidine phosphorylase.
